Pathway figure: Compound 7l induced apoptosis of leukaemia stem and progenitor cells through MAPK signal pathway
Paper: Synthesis and biological evaluation of dithiocarbamate esters of parthenolide as potential anti-acute myelogenous leukaemia agents. Yahui Ding, et al. J Enzyme Inhib Med Chem. 2018;33(1):1376-1391. PMC6136352, Figure 12
Candidate Homo sapiens genes, from OCR of the figure and alias matching: JUN, MAPK3, MAPK12, MAPK10, MYC, MAPK13, MAPK1, MAPK8, MAPK9, MAPK11, BAX, BCL2, MAPK14, XIAP
